Pcyt1b (MGI:MGI:2147987)
GO-CAM causal activity model. Organism: Mus musculus.

Annotated activities:
- Pcyt1b acts causally upstream of or within ovarian follicle development [PMID 15143167]
- Pcyt1b acts causally upstream of or within spermatogenesis [PMID 15143167]